Equation: N-methylanthraniloyl-CoA + 3 malonyl-CoA + 3 H(+) = 1,3-dihydroxy-N-methylacridone + 3 CO2 + 4 CoA + H2O
Left side:
- N-methylanthraniloyl-CoA [N-methylanthraniloyl-CoA(4−)]: CHEBI:58630; formula C29H39N8O17P3S, charge -4; SMILES CNc1ccccc1C(=O)SCCNC(=O)CCNC(=O)[C@H](O)C(C)(C)COP(=O)([O-])OP(=O)([O-])OC[C@H]1O[C@@H](n2cnc3c(N)ncnc32)[C@H](O)[C@@H]1OP(=O)([O-])[O-]
- 3 x malonyl-CoA [malonyl-CoA(5−)]: CHEBI:57384; formula C24H33N7O19P3S, charge -5; SMILES CC(C)(COP(=O)([O-])OP(=O)([O-])OC[C@H]1O[C@@H](n2cnc3c(N)ncnc32)[C@H](O)[C@@H]1OP(=O)([O-])[O-])[C@@H](O)C(=O)NCCC(=O)NCCSC(=O)CC(=O)[O-]
- 3 x H(+) [hydron]: CHEBI:15378; formula H, charge 1; SMILES [H+]
Right side:
- 1,3-dihydroxy-N-methylacridone: CHEBI:30306; formula C14H11NO3, charge 0; SMILES Cn1c2ccccc2c(=O)c2c(O)cc(O)cc21
- H2O [water]: CHEBI:15377; formula H2O, charge 0; SMILES O
- 3 x CO2 [carbon dioxide]: CHEBI:16526; formula CO2, charge 0; SMILES O=C=O
- 4 x CoA [coenzyme A(4−)]: CHEBI:57287; formula C21H32N7O16P3S, charge -4; SMILES CC(C)(COP(=O)([O-])OP(=O)([O-])OC[C@H]1O[C@@H](n2cnc3c(N)ncnc32)[C@H](O)[C@@H]1OP(=O)([O-])[O-])[C@@H](O)C(=O)NCCC(=O)NCCS
Reaction SMILES (left to right): CNC1=CC=CC=C1C(=O)SCCNC(=O)CCNC(=O)[C@H](O)C(C)(C)COP(=O)([O-])OP(=O)([O-])OC[C@H]1O[C@@H](N2C=NC3=C2N=CN=C3N)[C@H](O)[C@@H]1OP(=O)([O-])[O-].CC(C)(COP(=O)([O-])OP(=O)([O-])OC[C@H]1O[C@@H](N2C=NC3=C2N=CN=C3N)[C@H](O)[C@@H]1OP(=O)([O-])[O-])[C@@H](O)C(=O)NCCC(=O)NCCSC(=O)CC(=O)[O-].CC(C)(COP(=O)([O-])OP(=O)([O-])OC[C@H]1O[C@@H](N2C=NC3=C2N=CN=C3N)[C@H](O)[C@@H]1OP(=O)([O-])[O-])[C@@H](O)C(=O)NCCC(=O)NCCSC(=O)CC(=O)[O-].CC(C)(COP(=O)([O-])OP(=O)([O-])OC[C@H]1O[C@@H](N2C=NC3=C2N=CN=C3N)[C@H](O)[C@@H]1OP(=O)([O-])[O-])[C@@H](O)C(=O)NCCC(=O)NCCSC(=O)CC(=O)[O-].[H+].[H+].[H+]>>CN1C2=C(C=CC=C2)C(=O)C2=C1/C=C(O)\C=C/2O.O=C=O.O=C=O.O=C=O.CC(C)(COP(=O)([O-])OP(=O)([O-])OC[C@H]1O[C@@H](N2C=NC3=C2N=CN=C3N)[C@H](O)[C@@H]1OP(=O)([O-])[O-])[C@@H](O)C(=O)NCCC(=O)NCCS.CC(C)(COP(=O)([O-])OP(=O)([O-])OC[C@H]1O[C@@H](N2C=NC3=C2N=CN=C3N)[C@H](O)[C@@H]1OP(=O)([O-])[O-])[C@@H](O)C(=O)NCCC(=O)NCCS.CC(C)(COP(=O)([O-])OP(=O)([O-])OC[C@H]1O[C@@H](N2C=NC3=C2N=CN=C3N)[C@H](O)[C@@H]1OP(=O)([O-])[O-])[C@@H](O)C(=O)NCCC(=O)NCCS.CC(C)(COP(=O)([O-])OP(=O)([O-])OC[C@H]1O[C@@H](N2C=NC3=C2N=CN=C3N)[C@H](O)[C@@H]1OP(=O)([O-])[O-])[C@@H](O)C(=O)NCCC(=O)NCCS.[H]O[H]
Status: approved, chemically balanced.

Enzymes curated in Swiss-Prot (3 proteins, 1 organisms):
- Ruta graveolens (Common rue): ACS2 (Q9FSC0); ACS4 (Q9FSC1); ACS3 (Q9FSC2)

Literature: PMID:8148006, PMID:10217426, PMID:11054106

Enzyme classification: EC 2.3.1.159, acridone synthase
Gene Ontology function: GO:0050635 acridone synthase activity
Cross-references: MetaCyc 2.3.1.159-RXN; KEGG R07250
Rhea entry RHEA:22224.
